EC 5.1.1.6: threonine racemase (BRENDA)
Reaction: L-threonine = D-threonine
Class: Isomerases > Racemases and epimerases > Acting on amino acids and derivatives
Synonyms: Racemase, threonine, Threonine alpha-epimerase

Protein:
- Pseudomonas putida, Escherichia coli [Lim 1993, Amos 1954]

Substrates and products:
- the enzyme also racemizes various amino acids, except acidic and aromatic amino acids; Pseudomonas putida [Lim 1993]
- L-Thr -> D-Thr; Pseudomonas putida, Escherichia coli [Lim 1993, Amos 1954]

Cofactors:
- pyridoxal 5'-phosphate (contains 1 mol of pyridoxal 5'-phosphate per mol of subunit); Pseudomonas putida [Lim 1993]

Subunits:
- dimer (2 * 41000); Pseudomonas putida [Lim 1993]

Molecular weight:
- 41000 Da (2 * 41000); Pseudomonas putida [Lim 1993]
- 82000 Da; Pseudomonas putida [Lim 1993]

References:
[Lim 1993] Lim, Y.H.; Yokoigawa, K.; Esaki, N.; Soda, K. A new amino acid racemase with threonine alpha-epimerase activity from Pseudomonas putida: purification and characterization (1993), J. Bacteriol., 175, 4213-4217.
[Amos 1954] Amos, H. A racemase for threonine in Escherichia coli (1954), J. Am. Chem. Soc., 76, 3858.